Biosynthetic pathway and relevant cofactors
Structure of the Escherichia coli ArnA N‐formyltransferase domain in complex with N 5‐formyltetrahydrofolate and UDP‐Ara4N. Nicholas A. Genthe, et al. Protein Sci. 2016 Aug;25(8):1555-1562. PMC4972212, Scheme 1

Text mining of the figure suggests these Homo sapiens genes: PLP1
